# Oxamisole hydrochloride (USAN)
KEGG drug D05281

Properties:
- Formula: C15H20N2O2. HCl
- Exact mass: 296.1292
- Mol weight: 296.79

Efficacy:
- Immunomodulator

Cross-references:
- CAS: 99258-55-6
- PubChem: 47206987
- LigandBox: D05281
